3-(2-Hydroxyphenyl)propanoate
KEGG compound C01198
Also called: 2-Hydroxyphenylpropanoate; 3-(2-Hydroxyphenyl)propionic acid; Melilotate; 3-(2-Hydroxyphenyl)propionate

## Properties
Formula: C9H10O3
Exact mass: 166.0630
Mol weight: 166.17

## Reactions
3-(2-Hydroxyphenyl)propanoate + Oxygen + NADH + H+ <=> 3-(2,3-Dihydroxyphenyl)propanoate + NAD+ + H2O (R03369, EC 1.14.13.4)
Dihydrocoumarin + H2O <=> 3-(2-Hydroxyphenyl)propanoate (R03692, EC 3.1.1.35)
3-(2-Hydroxyphenyl)propanoate + NAD+ <=> trans-2-Hydroxycinnamate + NADH + H+ (R03709, EC 1.3.1.11)
3-(2-Hydroxyphenyl)propanoate <=> Phenylpropanoate (R04899)
3-(2-Hydroxyphenyl)propanoate + ATP + CoA + FAD + NAD+ <=> Salicylate + AMP + Diphosphate + FADH2 + Acetyl-CoA + NADH + H+ (R05537)

## Pathways
Phenylalanine metabolism (map00360)
Polycyclic aromatic hydrocarbon degradation (map00624)
Biosynthesis of various plant secondary metabolites (map00999)
Metabolic pathways (map01100)
Microbial metabolism in diverse environments (map01120)

## Cross-references
CAS: 495-78-3
PubChem: 4423
ChEBI: 16104 46957
KNApSAcK: C00002756
J-GLOBAL: J6.083F
